# Igfn1-Ky-Flnc complex
Organism: Mus musculus
Source: CORUM 5.0

Subunits:
1. Flnc
2. Igfn1
3. Ky